Pyridoxine 5'-phosphate biosynthesis in Agrobacterium fabrum (strain C58 / ATCC 33970) (Agrobacterium tumefaciens (strain C58))

Class: Cofactor biosynthesis

Sub-pathway: pyridoxine 5'-phosphate from D-erythrose 4-phosphate
Step 4 of 5: 4-hydroxythreonine-4-phosphate dehydrogenase, gene pdxA (Atu1104), UniProt Q8UGD4, EC 1.1.1.262
  4-(phosphooxy)-L-threonine + NAD(+) = 3-amino-2-oxopropyl phosphate + CO2 + NADH [RHEA:32275]
  Cofactors: Zn(2+), Mg(2+), Co(2+)
  Location: Cytoplasm
  Evidence for the pathway: by sequence model
Step 5 of 5: Pyridoxine 5'-phosphate synthase, gene pdxJ (Atu2024), UniProt Q8UDU5, EC 2.6.99.2
  3-amino-2-oxopropyl phosphate + 1-deoxy-D-xylulose 5-phosphate = pyridoxine 5'-phosphate + phosphate + 2 H2O + H(+) [RHEA:15265]
  Location: Cytoplasm
  Evidence for the pathway: by sequence model
